Curated chemical-gene interactions, Comparative Toxicogenomics Database (part 28 of 31)
Organism: Homo sapiens

- [INS protein co-treated with Dexamethasone co-treated with 1-Methyl-3-isobutylxanthine co-treated with the compound co-treated with bisphenol S] results in decreased expression of WASH5P mRNA (PMID 28628672)
- [INS protein co-treated with Dexamethasone co-treated with 1-Methyl-3-isobutylxanthine co-treated with the compound co-treated with bisphenol S] results in decreased expression of WDFY3 mRNA (PMID 28628672)
- [INS protein co-treated with Dexamethasone co-treated with 1-Methyl-3-isobutylxanthine co-treated with the compound co-treated with bisphenol S] results in decreased expression of WDR59 mRNA (PMID 28628672)
- [INS protein co-treated with Dexamethasone co-treated with 1-Methyl-3-isobutylxanthine co-treated with the compound co-treated with bisphenol S] results in decreased expression of WDR74 mRNA (PMID 28628672)
- [INS protein co-treated with Dexamethasone co-treated with 1-Methyl-3-isobutylxanthine co-treated with the compound co-treated with bisphenol S] results in decreased expression of WFDC21P mRNA (PMID 28628672)
- [INS protein co-treated with Dexamethasone co-treated with 1-Methyl-3-isobutylxanthine co-treated with the compound co-treated with bisphenol S] results in decreased expression of XPO6 mRNA (PMID 28628672)
- [INS protein co-treated with Dexamethasone co-treated with 1-Methyl-3-isobutylxanthine co-treated with the compound co-treated with bisphenol S] results in decreased expression of YBX1 mRNA (PMID 28628672)
- [INS protein co-treated with Dexamethasone co-treated with 1-Methyl-3-isobutylxanthine co-treated with the compound co-treated with bisphenol S] results in decreased expression of YBX3 mRNA (PMID 28628672)
- [INS protein co-treated with Dexamethasone co-treated with 1-Methyl-3-isobutylxanthine co-treated with the compound co-treated with bisphenol S] results in decreased expression of ZBTB16 mRNA (PMID 28628672)
- [INS protein co-treated with Dexamethasone co-treated with 1-Methyl-3-isobutylxanthine co-treated with the compound co-treated with bisphenol S] results in decreased expression of ZBTB1 mRNA (PMID 28628672)
- [INS protein co-treated with Dexamethasone co-treated with 1-Methyl-3-isobutylxanthine co-treated with the compound co-treated with bisphenol S] results in decreased expression of ZBTB20 mRNA (PMID 28628672)
- [INS protein co-treated with Dexamethasone co-treated with 1-Methyl-3-isobutylxanthine co-treated with the compound co-treated with bisphenol S] results in decreased expression of ZC3H11A mRNA (PMID 28628672)
- [INS protein co-treated with Dexamethasone co-treated with 1-Methyl-3-isobutylxanthine co-treated with the compound co-treated with bisphenol S] results in decreased expression of ZCCHC17 mRNA (PMID 28628672)
- [INS protein co-treated with Dexamethasone co-treated with 1-Methyl-3-isobutylxanthine co-treated with the compound co-treated with bisphenol S] results in decreased expression of ZDHHC21 mRNA (PMID 28628672)
- [INS protein co-treated with Dexamethasone co-treated with 1-Methyl-3-isobutylxanthine co-treated with the compound co-treated with bisphenol S] results in decreased expression of ZFC3H1 mRNA (PMID 28628672)
- [INS protein co-treated with Dexamethasone co-treated with 1-Methyl-3-isobutylxanthine co-treated with the compound co-treated with bisphenol S] results in decreased expression of ZFHX4 mRNA (PMID 28628672)
- [INS protein co-treated with Dexamethasone co-treated with 1-Methyl-3-isobutylxanthine co-treated with the compound co-treated with bisphenol S] results in decreased expression of ZFYVE19 mRNA (PMID 28628672)
- [INS protein co-treated with Dexamethasone co-treated with 1-Methyl-3-isobutylxanthine co-treated with the compound co-treated with bisphenol S] results in decreased expression of ZGPAT mRNA (PMID 28628672)
- [INS protein co-treated with Dexamethasone co-treated with 1-Methyl-3-isobutylxanthine co-treated with the compound co-treated with bisphenol S] results in decreased expression of ZMIZ1 mRNA (PMID 28628672)
- [INS protein co-treated with Dexamethasone co-treated with 1-Methyl-3-isobutylxanthine co-treated with the compound co-treated with bisphenol S] results in decreased expression of ZMYM2 mRNA (PMID 28628672)
- [INS protein co-treated with Dexamethasone co-treated with 1-Methyl-3-isobutylxanthine co-treated with the compound co-treated with bisphenol S] results in decreased expression of ZMYND8 mRNA (PMID 28628672)
- [INS protein co-treated with Dexamethasone co-treated with 1-Methyl-3-isobutylxanthine co-treated with the compound co-treated with bisphenol S] results in decreased expression of ZNF148 mRNA (PMID 28628672)
- [INS protein co-treated with Dexamethasone co-treated with 1-Methyl-3-isobutylxanthine co-treated with the compound co-treated with bisphenol S] results in decreased expression of ZNF195 mRNA (PMID 28628672)
- [INS protein co-treated with Dexamethasone co-treated with 1-Methyl-3-isobutylxanthine co-treated with the compound co-treated with bisphenol S] results in decreased expression of ZNF587 mRNA (PMID 28628672)
- [INS protein co-treated with Dexamethasone co-treated with 1-Methyl-3-isobutylxanthine co-treated with the compound co-treated with bisphenol S] results in decreased expression of ZNF589 mRNA (PMID 28628672)
- [INS protein co-treated with Dexamethasone co-treated with 1-Methyl-3-isobutylxanthine co-treated with the compound co-treated with bisphenol S] results in decreased expression of ZNF638 mRNA (PMID 28628672)
- [INS protein co-treated with Dexamethasone co-treated with 1-Methyl-3-isobutylxanthine co-treated with the compound co-treated with bisphenol S] results in decreased expression of ZNF644 mRNA (PMID 28628672)
- [INS protein co-treated with Dexamethasone co-treated with 1-Methyl-3-isobutylxanthine co-treated with the compound co-treated with bisphenol S] results in decreased expression of ZNF652 mRNA (PMID 28628672)
- [INS protein co-treated with Dexamethasone co-treated with 1-Methyl-3-isobutylxanthine co-treated with the compound co-treated with bisphenol S] results in decreased expression of ZNF660 mRNA (PMID 28628672)
- [INS protein co-treated with Dexamethasone co-treated with 1-Methyl-3-isobutylxanthine co-treated with the compound co-treated with bisphenol S] results in decreased expression of ZNF692 mRNA (PMID 28628672)
- [INS protein co-treated with Dexamethasone co-treated with 1-Methyl-3-isobutylxanthine co-treated with the compound co-treated with bisphenol S] results in decreased expression of ZNF85 mRNA (PMID 28628672)
- [INS protein co-treated with Dexamethasone co-treated with 1-Methyl-3-isobutylxanthine co-treated with the compound co-treated with bisphenol S] results in decreased expression of ZNRF1 mRNA (PMID 28628672)
- [INS protein co-treated with Dexamethasone co-treated with 1-Methyl-3-isobutylxanthine co-treated with the compound co-treated with bisphenol S] results in decreased expression of ZSWIM9 mRNA (PMID 28628672)
- [INS protein co-treated with Dexamethasone co-treated with 1-Methyl-3-isobutylxanthine co-treated with the compound co-treated with bisphenol S] results in decreased expression of ZXDC mRNA (PMID 28628672)
- [INS protein co-treated with Dexamethasone co-treated with 1-Methyl-3-isobutylxanthine co-treated with the compound co-treated with bisphenol S] results in decreased expression of ZYG11B mRNA (PMID 28628672)
- [INS protein co-treated with Dexamethasone co-treated with 1-Methyl-3-isobutylxanthine co-treated with the compound co-treated with bisphenol S] results in decreased expression of ZZEF1 mRNA (PMID 28628672)
- [INS protein co-treated with Dexamethasone co-treated with 1-Methyl-3-isobutylxanthine co-treated with the compound co-treated with bisphenol S] results in increased expression of IRF4 mRNA (PMID 28628672)
- [INS protein co-treated with Dexamethasone co-treated with 1-Methyl-3-isobutylxanthine co-treated with the compound co-treated with bisphenol S] results in increased expression of ISCA1 mRNA (PMID 28628672)
- [INS protein co-treated with Dexamethasone co-treated with 1-Methyl-3-isobutylxanthine co-treated with the compound co-treated with bisphenol S] results in increased expression of ITPK1 mRNA (PMID 28628672)
- [INS protein co-treated with Dexamethasone co-treated with 1-Methyl-3-isobutylxanthine co-treated with the compound co-treated with bisphenol S] results in increased expression of JAZF1 mRNA (PMID 28628672)
- [INS protein co-treated with Dexamethasone co-treated with 1-Methyl-3-isobutylxanthine co-treated with the compound co-treated with bisphenol S] results in increased expression of JDP2 mRNA (PMID 28628672)
- [INS protein co-treated with Dexamethasone co-treated with 1-Methyl-3-isobutylxanthine co-treated with the compound co-treated with bisphenol S] results in increased expression of KCNJ12 mRNA (PMID 28628672)
- [INS protein co-treated with Dexamethasone co-treated with 1-Methyl-3-isobutylxanthine co-treated with the compound co-treated with bisphenol S] results in increased expression of KCTD10 mRNA (PMID 28628672)
- [INS protein co-treated with Dexamethasone co-treated with 1-Methyl-3-isobutylxanthine co-treated with the compound co-treated with bisphenol S] results in increased expression of KIAA1143 mRNA (PMID 28628672)
- [INS protein co-treated with Dexamethasone co-treated with 1-Methyl-3-isobutylxanthine co-treated with the compound co-treated with bisphenol S] results in increased expression of KLF11 mRNA (PMID 28628672)
- [INS protein co-treated with Dexamethasone co-treated with 1-Methyl-3-isobutylxanthine co-treated with the compound co-treated with bisphenol S] results in increased expression of KLHL10 mRNA (PMID 28628672)
- [INS protein co-treated with Dexamethasone co-treated with 1-Methyl-3-isobutylxanthine co-treated with the compound co-treated with bisphenol S] results in increased expression of KPNA6 mRNA (PMID 28628672)
- [INS protein co-treated with Dexamethasone co-treated with 1-Methyl-3-isobutylxanthine co-treated with the compound co-treated with bisphenol S] results in increased expression of KRTCAP2 mRNA (PMID 28628672)
- [INS protein co-treated with Dexamethasone co-treated with 1-Methyl-3-isobutylxanthine co-treated with the compound co-treated with bisphenol S] results in increased expression of LAMTOR5 mRNA (PMID 28628672)
- [INS protein co-treated with Dexamethasone co-treated with 1-Methyl-3-isobutylxanthine co-treated with the compound co-treated with bisphenol S] results in increased expression of LBP mRNA (PMID 28628672)
- [INS protein co-treated with Dexamethasone co-treated with 1-Methyl-3-isobutylxanthine co-treated with the compound co-treated with bisphenol S] results in increased expression of LHFPL2 mRNA (PMID 28628672)
- [INS protein co-treated with Dexamethasone co-treated with 1-Methyl-3-isobutylxanthine co-treated with the compound co-treated with bisphenol S] results in increased expression of LITAF mRNA (PMID 28628672)
- [INS protein co-treated with Dexamethasone co-treated with 1-Methyl-3-isobutylxanthine co-treated with the compound co-treated with bisphenol S] results in increased expression of LNPK mRNA (PMID 28628672)
- [INS protein co-treated with Dexamethasone co-treated with 1-Methyl-3-isobutylxanthine co-treated with the compound co-treated with bisphenol S] results in increased expression of LRRC1 mRNA (PMID 28628672)
- [INS protein co-treated with Dexamethasone co-treated with 1-Methyl-3-isobutylxanthine co-treated with the compound co-treated with bisphenol S] results in increased expression of LRTOMT mRNA (PMID 28628672)
- [INS protein co-treated with Dexamethasone co-treated with 1-Methyl-3-isobutylxanthine co-treated with the compound co-treated with bisphenol S] results in increased expression of LSM14A mRNA (PMID 28628672)
- [INS protein co-treated with Dexamethasone co-treated with 1-Methyl-3-isobutylxanthine co-treated with the compound co-treated with bisphenol S] results in increased expression of LSM5 mRNA (PMID 28628672)
- [INS protein co-treated with Dexamethasone co-treated with 1-Methyl-3-isobutylxanthine co-treated with the compound co-treated with bisphenol S] results in increased expression of LUM mRNA (PMID 28628672)
- [INS protein co-treated with Dexamethasone co-treated with 1-Methyl-3-isobutylxanthine co-treated with the compound co-treated with bisphenol S] results in increased expression of LY96 mRNA (PMID 28628672)
- [INS protein co-treated with Dexamethasone co-treated with 1-Methyl-3-isobutylxanthine co-treated with the compound co-treated with bisphenol S] results in increased expression of LYRM7 mRNA (PMID 28628672)
- [INS protein co-treated with Dexamethasone co-treated with 1-Methyl-3-isobutylxanthine co-treated with the compound co-treated with bisphenol S] results in increased expression of MAGT1 mRNA (PMID 28628672)
- [INS protein co-treated with Dexamethasone co-treated with 1-Methyl-3-isobutylxanthine co-treated with the compound co-treated with bisphenol S] results in increased expression of MANBA mRNA (PMID 28628672)
- [INS protein co-treated with Dexamethasone co-treated with 1-Methyl-3-isobutylxanthine co-treated with the compound co-treated with bisphenol S] results in increased expression of MAOB mRNA (PMID 28628672)
- [INS protein co-treated with Dexamethasone co-treated with 1-Methyl-3-isobutylxanthine co-treated with the compound co-treated with bisphenol S] results in increased expression of MAP2K5 mRNA (PMID 28628672)
- [INS protein co-treated with Dexamethasone co-treated with 1-Methyl-3-isobutylxanthine co-treated with the compound co-treated with bisphenol S] results in increased expression of MCMBP mRNA (PMID 28628672)
- [INS protein co-treated with Dexamethasone co-treated with 1-Methyl-3-isobutylxanthine co-treated with the compound co-treated with bisphenol S] results in increased expression of MDP1 mRNA (PMID 28628672)
- [INS protein co-treated with Dexamethasone co-treated with 1-Methyl-3-isobutylxanthine co-treated with the compound co-treated with bisphenol S] results in increased expression of MEAF6 mRNA (PMID 28628672)
- [INS protein co-treated with Dexamethasone co-treated with 1-Methyl-3-isobutylxanthine co-treated with the compound co-treated with bisphenol S] results in increased expression of MED18 mRNA (PMID 28628672)
- [INS protein co-treated with Dexamethasone co-treated with 1-Methyl-3-isobutylxanthine co-treated with the compound co-treated with bisphenol S] results in increased expression of MED7 mRNA (PMID 28628672)
- [INS protein co-treated with Dexamethasone co-treated with 1-Methyl-3-isobutylxanthine co-treated with the compound co-treated with bisphenol S] results in increased expression of MGST2 mRNA (PMID 28628672)
- [INS protein co-treated with Dexamethasone co-treated with 1-Methyl-3-isobutylxanthine co-treated with the compound co-treated with bisphenol S] results in increased expression of MIF4GD mRNA (PMID 28628672)
- [INS protein co-treated with Dexamethasone co-treated with 1-Methyl-3-isobutylxanthine co-treated with the compound co-treated with bisphenol S] results in increased expression of MINDY3 mRNA (PMID 28628672)
- [INS protein co-treated with Dexamethasone co-treated with 1-Methyl-3-isobutylxanthine co-treated with the compound co-treated with bisphenol S] results in increased expression of MLF1 mRNA (PMID 28628672)
- [INS protein co-treated with Dexamethasone co-treated with 1-Methyl-3-isobutylxanthine co-treated with the compound co-treated with bisphenol S] results in increased expression of MOSPD1 mRNA (PMID 28628672)
- [INS protein co-treated with Dexamethasone co-treated with 1-Methyl-3-isobutylxanthine co-treated with the compound co-treated with bisphenol S] results in increased expression of MRPL33 mRNA (PMID 28628672)
- [INS protein co-treated with Dexamethasone co-treated with 1-Methyl-3-isobutylxanthine co-treated with the compound co-treated with bisphenol S] results in increased expression of MRPS22 mRNA (PMID 28628672)
- [INS protein co-treated with Dexamethasone co-treated with 1-Methyl-3-isobutylxanthine co-treated with the compound co-treated with bisphenol S] results in increased expression of MSRB2 mRNA (PMID 28628672)
- [INS protein co-treated with Dexamethasone co-treated with 1-Methyl-3-isobutylxanthine co-treated with the compound co-treated with bisphenol S] results in increased expression of MTARC2 mRNA (PMID 28628672)
- [INS protein co-treated with Dexamethasone co-treated with 1-Methyl-3-isobutylxanthine co-treated with the compound co-treated with bisphenol S] results in increased expression of MTSS2 mRNA (PMID 28628672)
- [INS protein co-treated with Dexamethasone co-treated with 1-Methyl-3-isobutylxanthine co-treated with the compound co-treated with bisphenol S] results in increased expression of MTURN mRNA (PMID 28628672)
- [INS protein co-treated with Dexamethasone co-treated with 1-Methyl-3-isobutylxanthine co-treated with the compound co-treated with bisphenol S] results in increased expression of MYBL1 mRNA (PMID 28628672)
- [INS protein co-treated with Dexamethasone co-treated with 1-Methyl-3-isobutylxanthine co-treated with the compound co-treated with bisphenol S] results in increased expression of MYL5 mRNA (PMID 28628672)
- [INS protein co-treated with Dexamethasone co-treated with 1-Methyl-3-isobutylxanthine co-treated with the compound co-treated with bisphenol S] results in increased expression of NAP1L3 mRNA (PMID 28628672)
- [INS protein co-treated with Dexamethasone co-treated with 1-Methyl-3-isobutylxanthine co-treated with the compound co-treated with bisphenol S] results in increased expression of NAP1L4 mRNA (PMID 28628672)
- [INS protein co-treated with Dexamethasone co-treated with 1-Methyl-3-isobutylxanthine co-treated with the compound co-treated with bisphenol S] results in increased expression of NAP1L5 mRNA (PMID 28628672)
- [INS protein co-treated with Dexamethasone co-treated with 1-Methyl-3-isobutylxanthine co-treated with the compound co-treated with bisphenol S] results in increased expression of ND6 mRNA (PMID 28628672)
- [INS protein co-treated with Dexamethasone co-treated with 1-Methyl-3-isobutylxanthine co-treated with the compound co-treated with bisphenol S] results in increased expression of NDFIP1 mRNA (PMID 28628672)
- [INS protein co-treated with Dexamethasone co-treated with 1-Methyl-3-isobutylxanthine co-treated with the compound co-treated with bisphenol S] results in increased expression of NDRG1 mRNA (PMID 28628672)
- [INS protein co-treated with Dexamethasone co-treated with 1-Methyl-3-isobutylxanthine co-treated with the compound co-treated with bisphenol S] results in increased expression of NDUFB2 mRNA (PMID 28628672)
- [INS protein co-treated with Dexamethasone co-treated with 1-Methyl-3-isobutylxanthine co-treated with the compound co-treated with bisphenol S] results in increased expression of NEU1 mRNA (PMID 28628672)
- [INS protein co-treated with Dexamethasone co-treated with 1-Methyl-3-isobutylxanthine co-treated with the compound co-treated with bisphenol S] results in increased expression of NHLRC3 mRNA (PMID 28628672)
- [INS protein co-treated with Dexamethasone co-treated with 1-Methyl-3-isobutylxanthine co-treated with the compound co-treated with bisphenol S] results in increased expression of NIBAN1 mRNA (PMID 28628672)
- [INS protein co-treated with Dexamethasone co-treated with 1-Methyl-3-isobutylxanthine co-treated with the compound co-treated with bisphenol S] results in increased expression of NIN mRNA (PMID 28628672)
- [INS protein co-treated with Dexamethasone co-treated with 1-Methyl-3-isobutylxanthine co-treated with the compound co-treated with bisphenol S] results in increased expression of NPEPPS mRNA (PMID 28628672)
- [INS protein co-treated with Dexamethasone co-treated with 1-Methyl-3-isobutylxanthine co-treated with the compound co-treated with bisphenol S] results in increased expression of NSMCE1 mRNA (PMID 28628672)
- [INS protein co-treated with Dexamethasone co-treated with 1-Methyl-3-isobutylxanthine co-treated with the compound co-treated with bisphenol S] results in increased expression of NUDT14 mRNA (PMID 28628672)
- [INS protein co-treated with Dexamethasone co-treated with 1-Methyl-3-isobutylxanthine co-treated with the compound co-treated with bisphenol S] results in increased expression of NUDT1 mRNA (PMID 28628672)
- [INS protein co-treated with Dexamethasone co-treated with 1-Methyl-3-isobutylxanthine co-treated with the compound co-treated with bisphenol S] results in increased expression of NUDT4 mRNA (PMID 28628672)
- [INS protein co-treated with Dexamethasone co-treated with 1-Methyl-3-isobutylxanthine co-treated with the compound co-treated with bisphenol S] results in increased expression of NUP155 mRNA (PMID 28628672)
- [INS protein co-treated with Dexamethasone co-treated with 1-Methyl-3-isobutylxanthine co-treated with the compound co-treated with bisphenol S] results in increased expression of NUP37 mRNA (PMID 28628672)
- [INS protein co-treated with Dexamethasone co-treated with 1-Methyl-3-isobutylxanthine co-treated with the compound co-treated with bisphenol S] results in increased expression of OR7E13P mRNA (PMID 28628672)
- [INS protein co-treated with Dexamethasone co-treated with 1-Methyl-3-isobutylxanthine co-treated with the compound co-treated with bisphenol S] results in increased expression of OSBPL8 mRNA (PMID 28628672)
- [INS protein co-treated with Dexamethasone co-treated with 1-Methyl-3-isobutylxanthine co-treated with the compound co-treated with bisphenol S] results in increased expression of PATL1 mRNA (PMID 28628672)
- [INS protein co-treated with Dexamethasone co-treated with 1-Methyl-3-isobutylxanthine co-treated with the compound co-treated with bisphenol S] results in increased expression of PBX3 mRNA (PMID 28628672)
- [INS protein co-treated with Dexamethasone co-treated with 1-Methyl-3-isobutylxanthine co-treated with the compound co-treated with bisphenol S] results in increased expression of PCDHA11 mRNA (PMID 28628672)
- [INS protein co-treated with Dexamethasone co-treated with 1-Methyl-3-isobutylxanthine co-treated with the compound co-treated with bisphenol S] results in increased expression of PDGFA mRNA (PMID 28628672)
- [INS protein co-treated with Dexamethasone co-treated with 1-Methyl-3-isobutylxanthine co-treated with the compound co-treated with bisphenol S] results in increased expression of PDIA4 mRNA (PMID 28628672)
- [INS protein co-treated with Dexamethasone co-treated with 1-Methyl-3-isobutylxanthine co-treated with the compound co-treated with bisphenol S] results in increased expression of PDLIM1 mRNA (PMID 28628672)
- [INS protein co-treated with Dexamethasone co-treated with 1-Methyl-3-isobutylxanthine co-treated with the compound co-treated with bisphenol S] results in increased expression of PDPN mRNA (PMID 28628672)
- [INS protein co-treated with Dexamethasone co-treated with 1-Methyl-3-isobutylxanthine co-treated with the compound co-treated with bisphenol S] results in increased expression of PER2 mRNA (PMID 28628672)
- [INS protein co-treated with Dexamethasone co-treated with 1-Methyl-3-isobutylxanthine co-treated with the compound co-treated with bisphenol S] results in increased expression of PFDN4 mRNA (PMID 28628672)
- [INS protein co-treated with Dexamethasone co-treated with 1-Methyl-3-isobutylxanthine co-treated with the compound co-treated with bisphenol S] results in increased expression of PGGT1B mRNA (PMID 28628672)
- [INS protein co-treated with Dexamethasone co-treated with 1-Methyl-3-isobutylxanthine co-treated with the compound co-treated with bisphenol S] results in increased expression of PHF5A mRNA (PMID 28628672)
- [INS protein co-treated with Dexamethasone co-treated with 1-Methyl-3-isobutylxanthine co-treated with the compound co-treated with bisphenol S] results in increased expression of PIK3C3 mRNA (PMID 28628672)
- [INS protein co-treated with Dexamethasone co-treated with 1-Methyl-3-isobutylxanthine co-treated with the compound co-treated with bisphenol S] results in increased expression of PLBD2 mRNA (PMID 28628672)
- [INS protein co-treated with Dexamethasone co-treated with 1-Methyl-3-isobutylxanthine co-treated with the compound co-treated with bisphenol S] results in increased expression of PLEK2 mRNA (PMID 28628672)
- [INS protein co-treated with Dexamethasone co-treated with 1-Methyl-3-isobutylxanthine co-treated with the compound co-treated with bisphenol S] results in increased expression of PLEKHF1 mRNA (PMID 28628672)
- [INS protein co-treated with Dexamethasone co-treated with 1-Methyl-3-isobutylxanthine co-treated with the compound co-treated with bisphenol S] results in increased expression of PLIN2 mRNA (PMID 28628672)
- [INS protein co-treated with Dexamethasone co-treated with 1-Methyl-3-isobutylxanthine co-treated with the compound co-treated with bisphenol S] results in increased expression of PLPP6 mRNA (PMID 28628672)
- [INS protein co-treated with Dexamethasone co-treated with 1-Methyl-3-isobutylxanthine co-treated with the compound co-treated with bisphenol S] results in increased expression of PLTP mRNA (PMID 28628672)
- [INS protein co-treated with Dexamethasone co-treated with 1-Methyl-3-isobutylxanthine co-treated with the compound co-treated with bisphenol S] results in increased expression of PMEL mRNA (PMID 28628672)
- [INS protein co-treated with Dexamethasone co-treated with 1-Methyl-3-isobutylxanthine co-treated with the compound co-treated with bisphenol S] results in increased expression of POLR2J2 mRNA (PMID 28628672)
- [INS protein co-treated with Dexamethasone co-treated with 1-Methyl-3-isobutylxanthine co-treated with the compound co-treated with bisphenol S] results in increased expression of PPIC mRNA (PMID 28628672)
- [INS protein co-treated with Dexamethasone co-treated with 1-Methyl-3-isobutylxanthine co-treated with the compound co-treated with bisphenol S] results in increased expression of PPP1R3B mRNA (PMID 28628672)
- [INS protein co-treated with Dexamethasone co-treated with 1-Methyl-3-isobutylxanthine co-treated with the compound co-treated with bisphenol S] results in increased expression of PPP3R1 mRNA (PMID 28628672)
- [INS protein co-treated with Dexamethasone co-treated with 1-Methyl-3-isobutylxanthine co-treated with the compound co-treated with bisphenol S] results in increased expression of PREB mRNA (PMID 28628672)
- [INS protein co-treated with Dexamethasone co-treated with 1-Methyl-3-isobutylxanthine co-treated with the compound co-treated with bisphenol S] results in increased expression of PRIM2 mRNA (PMID 28628672)
- [INS protein co-treated with Dexamethasone co-treated with 1-Methyl-3-isobutylxanthine co-treated with the compound co-treated with bisphenol S] results in increased expression of PRKG1 mRNA (PMID 28628672)
- [INS protein co-treated with Dexamethasone co-treated with 1-Methyl-3-isobutylxanthine co-treated with the compound co-treated with bisphenol S] results in increased expression of PSMA2 mRNA (PMID 28628672)
- [INS protein co-treated with Dexamethasone co-treated with 1-Methyl-3-isobutylxanthine co-treated with the compound co-treated with bisphenol S] results in increased expression of PTCH1 mRNA (PMID 28628672)
- [INS protein co-treated with Dexamethasone co-treated with 1-Methyl-3-isobutylxanthine co-treated with the compound co-treated with bisphenol S] results in increased expression of PTGIR mRNA (PMID 28628672)
- [INS protein co-treated with Dexamethasone co-treated with 1-Methyl-3-isobutylxanthine co-treated with the compound co-treated with bisphenol S] results in increased expression of PTP4A1 mRNA (PMID 28628672)
- [INS protein co-treated with Dexamethasone co-treated with 1-Methyl-3-isobutylxanthine co-treated with the compound co-treated with bisphenol S] results in increased expression of PTPMT1 mRNA (PMID 28628672)
- [INS protein co-treated with Dexamethasone co-treated with 1-Methyl-3-isobutylxanthine co-treated with the compound co-treated with bisphenol S] results in increased expression of RAB18 mRNA (PMID 28628672)
- [INS protein co-treated with Dexamethasone co-treated with 1-Methyl-3-isobutylxanthine co-treated with the compound co-treated with bisphenol S] results in increased expression of RAB5B mRNA (PMID 28628672)
- [INS protein co-treated with Dexamethasone co-treated with 1-Methyl-3-isobutylxanthine co-treated with the compound co-treated with bisphenol S] results in increased expression of RAD54B mRNA (PMID 28628672)
- [INS protein co-treated with Dexamethasone co-treated with 1-Methyl-3-isobutylxanthine co-treated with the compound co-treated with bisphenol S] results in increased expression of RALA mRNA (PMID 28628672)
- [INS protein co-treated with Dexamethasone co-treated with 1-Methyl-3-isobutylxanthine co-treated with the compound co-treated with bisphenol S] results in increased expression of RALBP1 mRNA (PMID 28628672)
- [INS protein co-treated with Dexamethasone co-treated with 1-Methyl-3-isobutylxanthine co-treated with the compound co-treated with bisphenol S] results in increased expression of RBM4B mRNA (PMID 28628672)
- [INS protein co-treated with Dexamethasone co-treated with 1-Methyl-3-isobutylxanthine co-treated with the compound co-treated with bisphenol S] results in increased expression of RBPMS mRNA (PMID 28628672)
- [INS protein co-treated with Dexamethasone co-treated with 1-Methyl-3-isobutylxanthine co-treated with the compound co-treated with bisphenol S] results in increased expression of RCOR3 mRNA (PMID 28628672)
- [INS protein co-treated with Dexamethasone co-treated with 1-Methyl-3-isobutylxanthine co-treated with the compound co-treated with bisphenol S] results in increased expression of RENBP mRNA (PMID 28628672)
- [INS protein co-treated with Dexamethasone co-treated with 1-Methyl-3-isobutylxanthine co-treated with the compound co-treated with bisphenol S] results in increased expression of RFK mRNA (PMID 28628672)

Compound: Indomethacin (MeSH D007213)
